alpha-naphthoflavone
Heteropneustes fossilis, Comparative Toxicogenomics Database, MeSH C011512

Interactions in context:
- alpha-naphthoflavone inhibits the reaction [Carbofuran results in increased activity of CYP1A protein] (PMID 10789498)
